Organism: Homo sapiens

Regulation collected from pathway and interaction resources:
1. E2F4 (Transcription factor E2F4) regulates transcription of [this gene product] [HTRIdb; PMID 17531812]
2. OTX2 (Homeobox protein OTX2) induces transcription of [this gene product] [ExTRI, NTNU.Curated; PMID 24634209]
3. PAX6 (Paired box protein Pax-6) induces transcription of [this gene product] [ExTRI, Pavlidis2021; PMID 21996446]
4. SOX9 (Transcription factor SOX-9) induces transcription of [this gene product] [ExTRI, NTNU.Curated, ORegAnno, DoRothEA confidence D; PMID 24634209]
5. Binding partners, no direction known: RDH5 [HPRD, SPIKE; PMID 12536149, 16189514]

Intercellular roles and location: intracellular, receptor

Target: RLBP1
Identifier: P12271
Protein name: Retinaldehyde-binding protein 1